Hyperglycemia-ROS feedback loop (Möbius loop, DM to OS)
Impact of reactive oxygen species on bone regeneration in diabetes: Mechanisms and therapeutic strategies. Keyue Tian, et al. Redox Biol. 2025 Dec;88(NA). PMC12685558, F3

Hyperglycemia-ROS feedback loop (Möbius loop, DM to OS). The diabetic microenvironment leads to uncontrolled oxidative stress, including accumulation of ROS (mediated by the mitochondrial pathway, the polyol pathway, the PKC pathway, the AGEs pathway, and the Noxs) and inhibition of AO enzyme (SOD, CAT, GPx, and GSH) activities

Candidate Homo sapiens genes, from OCR of the figure and alias matching: OGT, NOX5, NOX1, NOX4, F3
